Pathway figure: ATF4 is activated by the perturbation of mitochondrial function
Paper: Role of the ISR-ATF4 pathway and its cross talk with Nrf2 in mitochondrial quality control. Shuya Kasai, et al. J Clin Biochem Nutr. 2019 Jan;64(1):1-12. PMC6348405, F3
Automatic matches of the figure's words to Homo sapiens gene names (unchecked): COX10, ATG7, ALDH2, FXN, MFN1, MFN2, ATF4, SESN2, FGF21

Caption: ATF4 is activated by the perturbation of mitochondrial function. Perturbation of mitochondrial function induces ATF4 activation. Genetic alteration or inhibition of OxPhos enzymes increases ROS production, which may induce ATF4 activation. ATF4 is also activated by the dysregulation of other metabolic pathways, such as reactive aldehyde accumulation by dominant negative ALDH2 expression or perturbed iron homeostasis by FXN deficiency. Mitophagy regulates mitochondrial quality control by eliminating damaged, depolarized mitochondria. Defects in mitophagy induce the accumulation of impaired mitochondria and ATF4 activation. An imbalance in mitochondrial- and nuclear-encoded mitochondrial proteins caused by mtDNA deletion or mitochondrial ribosome inhibition by doxycycline confers ATF4 activation. FXN, frataxin; OxPhos, oxidative phosphorylation.
